13-hydroxy-9,11-octadecadienoic acid
Mus musculus, Comparative Toxicogenomics Database, MeSH C024348

Effects on cell and tissue processes:
- [Dietary Fats results in increased fatty acid derivative biosynthetic process] which results in increased abundance of 13-hydroxy-9,11-octadecadienoic acid, in Mammary Glands, Animal (PMID 29197120)
- Resveratrol inhibits the reaction [[Dietary Fats results in increased fatty acid derivative biosynthetic process] which results in increased abundance of 13-hydroxy-9,11-octadecadienoic acid], in Mammary Glands, Animal (PMID 29197120)
- [Heroin affects fatty acid metabolic process] which results in decreased abundance of 13-hydroxy-9,11-octadecadienoic acid, in Liver (PMID 36502556)
- [Vehicle Emissions results in increased fatty acid oxidation] which results in increased abundance of 13-hydroxy-9,11-octadecadienoic acid, in Liver (PMID 31340670)
- [[Vehicle Emissions results in increased fatty acid oxidation] which results in increased oxidation of Linoleic Acid] which results in increased abundance of 13-hydroxy-9,11-octadecadienoic acid, in Liver (PMID 31340670)
- [2-chloroethyl ethyl sulfide affects metabolic process] which results in increased abundance of 13-hydroxy-9,11-octadecadienoic acid, in Plasma (PMID 34534560)
